Pathway figure: Targeting Metabolism to Control Immune Responses in Cancer and Improve Checkpoint Blockade Immunotherapy
Paper: Targeting Metabolism to Control Immune Responses in Cancer and Improve Checkpoint Blockade Immunotherapy. Angèle Luby, et al. Cancers (Basel). 2021 Dec;13(23):5912. PMC8656934, F3
Possible Homo sapiens genes, matched automatically to the figure's text: HK2, LDHA, FAS, ARG1, CD36

Caption: Activation of myeloid cells through metabolic modifications. In polarized M1 macrophages, the PI3K pathway and overexpression of HIF-1α promote glycolysis via an increase in glycolytic enzymes GLUT1, HK2, PKM2 and LDHA. Glutamine is metabolized in the TCA cycle to support the synthesis of FAs and nicotinamide adenine dinucleotide phosphate (NADPH). NADPH is then converted by inducible nitric oxide synthase (iNOS) into L-arginine and nitric oxide (NO) which play a major role as cytotoxic effector molecules against tumor cells (left). Like Tregs, the proliferation of polarized M2 macrophages is supported by FA oxidation. Lipids carried by the CD36 transporter are oxidized through the TCA cycle to produce ATP through oxidative phosphorylation (OXPHOS). In M2, the enzyme arginase 1 (Arg1) converts L-arginine to polyamine to support tumor growth (right). ATP: adenosine triphosphate; APC: antigen-presenting cell; Arg1: arginase 1; FAO: fatty acid oxidation; FAS: fatty acid synthase; GLUT1: glucose transporter 1; HIF-1α: hypoxia-inducible factor 1α; HK2: hexokinase 2; iNOS: inducible nitric oxide synthase; LDHA: lactate dehydrogenase A; M1: macrophage 1; M2: macrophage 2; MHC: major histocompatibility complex; NADPH: nicotinamide adenine dinucleotide phosphate; NO: nitric oxide; PKM2: pyruvate kinase M2; TCA: tricarboxylic acid.
